L-isoleucine biosynthesis in Photobacterium profundum (strain SS9)

Class: Amino-acid biosynthesis

Sub-pathway: L-isoleucine from 2-oxobutanoate
Step 2 of 4: Ketol-acid reductoisomerase (NADP(+)), gene ilvC (PBPRA0085), UniProt Q6LVZ5, EC 1.1.1.86
  (2R)-2,3-dihydroxy-3-methylbutanoate + NADP(+) = (2S)-2-acetolactate + NADPH + H(+) [RHEA:22068]
  (2R,3R)-2,3-dihydroxy-3-methylpentanoate + NADP(+) = (S)-2-ethyl-2-hydroxy-3-oxobutanoate + NADPH + H(+) [RHEA:13493]
  Cofactors: Mg(2+)
  Evidence for the pathway: by sequence model
Step 3 of 4: Dihydroxy-acid dehydratase, gene ilvD (PBPRA3595), UniProt Q6LLH7, EC 4.2.1.9
  (2R)-2,3-dihydroxy-3-methylbutanoate => 3-methyl-2-oxobutanoate + H2O [RHEA:24809]
  (2R,3R)-2,3-dihydroxy-3-methylpentanoate => (S)-3-methyl-2-oxopentanoate + H2O [RHEA:27694]
  Cofactors: [2Fe-2S] cluster, Mg(2+)
  Evidence for the pathway: by sequence model
